Causal activity model. Organism: Saccharomyces cerevisiae S288C.

1. activity of CMR2 [no data found: GO_REF:0000015]
   occurs in: vacuole-mitochondrion membrane contact site [PMID 35766356]
   part of: diacylglycerol metabolic process (part of vacuole fusion (part of response to osmotic stress)) [PMID 35766356]

Gene products: CMR2

Model: Cmr2p in DAG metabolism, vacuole fusion, and osmoadaptation